Organism: Homo sapiens

Regulation collected from pathway and interaction resources:
SRC (Proto-oncogene tyrosine-protein kinase Src) activates [this gene product] [CA1; PMID 14643926, 2236073, 7512694, 7512695, 7537265]
GRB2 (Growth factor receptor-bound protein 2) activates [this gene product] [CA1, HPRD; PMID 12112020, 10077576]
CREB1 (Cyclic AMP-responsive element-binding protein 1) activates [this gene product] [SPIKE; PMID 20864035]
MAPK1 (Mitogen-activated protein kinase 1) activates [this gene product] [CA1; PMID 12478298]
PRMT1 (Protein arginine N-methyltransferase 1) activates [this gene product] [CA1, HPRD; PMID 12529443]
Signalling regulators without a cited paper, each activates [this gene product]: JAK2, PAK4, PTK2B, STK17A, SYK [Wang]
Binding partners, no direction known: CATSPER1 [HuRI, IntAct; PMID 25416956, 32296183]; DOCK2 [HuRI, IntAct; PMID 25416956, 32296183]; EWSR1 [HPRD, SPIKE; PMID 16189514, 16713569]; HNRNPK [HPRD, HuRI, IntAct, SPIKE; PMID 16189514, 30886144, 32296183, 16713569]; KHDRBS3 [HINT, HPRD, HuRI, IntAct, SPIKE; PMID 33961781, 34133714, 16189514, 32296183]; NPDC1 [HuRI, IntAct; PMID 25416956, 32296183]; PRPF31 [HINT, IntAct; PMID 25910212, 25416956, 27107012]; PRR3 [HuRI, IntAct; PMID 25416956, 32296183]; RBM3 [HuRI, IntAct; PMID 25416956, 29892012, 31515488, 32296183]; RBMX [HINT, HPRD, HuRI, InnateDB, IntAct, SPIKE; PMID 34133714, 16189514, 25416956, 27107012, 32296183]; SDCBP [HuRI, IntAct; PMID 25416956, 32296183]; TYK2 [HuRI, IntAct; PMID 21516116, 25416956, 32296183]; YTHDC1 [HINT, HPRD, HuRI, IntAct; PMID 34133714, 15345239, 25416956, 32296183]

Intercellular roles and location: intracellular

Target: KHDRBS2
Identifier: Q5VWX1
Protein name: KH domain-containing, RNA-binding, signal transduction-associated protein 2